N,N,N',N'-tetrakis(2-pyridylmethyl)ethylenediamine
Rattus norvegicus, Comparative Toxicogenomics Database, MeSH C044387

N,N,N',N'-tetrakis(2-pyridylmethyl)ethylenediamine results in increased expression of protein:
- Cat (PMID 22427991)
- Vdac1 (PMID 21605504)

N,N,N',N'-tetrakis(2-pyridylmethyl)ethylenediamine results in decreased expression of mRNA:
- Vdac1, Vdac2 (PMID 21605504)

N,N,N',N'-tetrakis(2-pyridylmethyl)ethylenediamine results in decreased expression of protein:
- Vdac2 (PMID 21605504)

Interactions in context:
- N,N,N',N'-tetrakis(2-pyridylmethyl)ethylenediamine inhibits the reaction [AGT protein results in decreased expression of CAT protein] (PMID 22427991)
- N,N,N',N'-tetrakis(2-pyridylmethyl)ethylenediamine inhibits the reaction [AGT protein results in increased abundance of Reactive Oxygen Species] (PMID 22427991)
- N,N,N',N'-tetrakis(2-pyridylmethyl)ethylenediamine inhibits the reaction [AGT protein results in increased localization of Zinc] (PMID 22427991)
- N,N,N',N'-tetrakis(2-pyridylmethyl)ethylenediamine inhibits the reaction [Ethambutol results in increased expression of and affects the localization of CTSD protein] (PMID 19063910)
- N,N,N',N'-tetrakis(2-pyridylmethyl)ethylenediamine inhibits the reaction [IGF1 protein results in increased phosphorylation of IGF1R protein] (PMID 14644152)
- N,N,N',N'-tetrakis(2-pyridylmethyl)ethylenediamine inhibits the reaction [Ethambutol results in increased expression of LAMP2 protein] (PMID 19063910)
- N,N,N',N'-tetrakis(2-pyridylmethyl)ethylenediamine inhibits the reaction [2,2'-dipyridyl disulfide results in increased phosphorylation of and results in increased activity of MAPK1 protein] (PMID 11331359)
- N,N,N',N'-tetrakis(2-pyridylmethyl)ethylenediamine inhibits the reaction [Glucose results in increased expression of MT1A mRNA] (PMID 23056475)
- N,N,N',N'-tetrakis(2-pyridylmethyl)ethylenediamine inhibits the reaction [Glucose results in increased expression of MT2A mRNA] (PMID 23056475)
- N,N,N',N'-tetrakis(2-pyridylmethyl)ethylenediamine inhibits the reaction [Glucose results in increased expression of SLC30A1 mRNA] (PMID 23056475)
- N,N,N',N'-tetrakis(2-pyridylmethyl)ethylenediamine promotes the reaction [Glucose results in decreased expression of SLC30A8 mRNA] (PMID 23056475)
- Zinc Sulfate inhibits the reaction [N,N,N',N'-tetrakis(2-pyridylmethyl)ethylenediamine results in decreased expression of VDAC1 mRNA] (PMID 21605504)
- Zinc Sulfate inhibits the reaction [N,N,N',N'-tetrakis(2-pyridylmethyl)ethylenediamine results in increased expression of VDAC1 protein] (PMID 21605504)
- Zinc Sulfate inhibits the reaction [N,N,N',N'-tetrakis(2-pyridylmethyl)ethylenediamine results in decreased expression of VDAC2 mRNA] (PMID 21605504)
- Zinc Sulfate inhibits the reaction [N,N,N',N'-tetrakis(2-pyridylmethyl)ethylenediamine results in decreased expression of VDAC2 protein] (PMID 21605504)

Effects on cell and tissue processes:
- N,N,N',N'-tetrakis(2-pyridylmethyl)ethylenediamine inhibits the reaction [Hydrogen Peroxide results in increased cell death], in Thymus Gland, Cells, Cultured (PMID 30779908)
- N,N,N',N'-tetrakis(2-pyridylmethyl)ethylenediamine inhibits the reaction [oxybenzone results in increased cell death], in Thymocytes, Cells, Cultured (PMID 30391638)
- [N,N,N',N'-tetrakis(2-pyridylmethyl)ethylenediamine binds to Zinc] inhibits the reaction [tetrabromobisphenol A results in decreased cellular zinc ion homeostasis], in Cerebellar Cortex, Neurons, Cells, Cultured (PMID 28919410)
- N,N,N',N'-tetrakis(2-pyridylmethyl)ethylenediamine promotes the reaction [Excitatory Amino Acid Agonists results in increased positive regulation of calcium ion import across plasma membrane], in Cerebellar Cortex, Neurons, Cells, Cultured (PMID 28919410)
- N,N,N',N'-tetrakis(2-pyridylmethyl)ethylenediamine promotes the reaction [tetrabromobisphenol A results in increased positive regulation of calcium ion import across plasma membrane], in Cerebellar Cortex, Neurons, Cells, Cultured (PMID 28919410)
- N,N,N',N'-tetrakis(2-pyridylmethyl)ethylenediamine promotes the reaction [tetrabromobisphenol A results in decreased positive regulation of mitochondrial membrane potential], in Cerebellar Cortex, Neurons, Cells, Cultured (PMID 28919410)
- N,N,N',N'-tetrakis(2-pyridylmethyl)ethylenediamine inhibits the reaction [alpha-Amino-3-hydroxy-5-methyl-4-isoxazolepropionic Acid results in increased positive regulation of neuron death], in Pars Compacta, Dopaminergic Neurons (PMID 30176255)
- N,N,N',N'-tetrakis(2-pyridylmethyl)ethylenediamine promotes the reaction [tetrabromobisphenol A results in increased positive regulation of neuron death], in Cerebellar Cortex, Neurons, Cells, Cultured (PMID 28919410)
- N,N,N',N'-tetrakis(2-pyridylmethyl)ethylenediamine promotes the reaction [tetrabromobisphenol A results in increased positive regulation of reactive oxygen species biosynthetic process], in Cerebellar Cortex, Neurons, Cells, Cultured (PMID 28919410)
- N,N,N',N'-tetrakis(2-pyridylmethyl)ethylenediamine results in increased positive regulation of reactive oxygen species biosynthetic process, in Cerebellar Cortex, Neurons, Cells, Cultured (PMID 28919410)
- N,N,N',N'-tetrakis(2-pyridylmethyl)ethylenediamine inhibits the reaction [alpha-Amino-3-hydroxy-5-methyl-4-isoxazolepropionic Acid affects turning behavior], in Pars Compacta (PMID 36775207)
- N,N,N',N'-tetrakis(2-pyridylmethyl)ethylenediamine inhibits the reaction [alpha-Amino-3-hydroxy-5-methyl-4-isoxazolepropionic Acid promotes the reaction [Apomorphine results in increased turning behavior]] (PMID 30176255)
- N,N,N',N'-tetrakis(2-pyridylmethyl)ethylenediamine inhibits the reaction [alpha-Amino-3-hydroxy-5-methyl-4-isoxazolepropionic Acid results in increased zinc ion import across plasma membrane], in Pars Compacta, Dopaminergic Neurons (PMID 30176255)
